Escherichia coli serotype O:169 O antigen biosynthesis

Organisms with evidence: Bacillus subtilis subsp. subtilis str. 168, Escherichia coli str. K-12 substr. MG1655, Staphylococcus aureus, Bacillus spizizenii str. W23, Escherichia coli, Escherichia coli O157:H7
Source: MetaCyc
The source copy stores no step order; order and directions below are inferred from shared metabolites.

Reaction steps:
1. UDP-N-acetyl-α-D-glucosamine + di-trans,octa-cis-undecaprenyl phosphate => N-acetyl-α-D-glucosaminyldiphospho-ditrans,octacis-undecaprenol + UMP (EC 2.7.8.33; GLCNACPTRANS-RXN)
   enzyme: UDP-N-acetylglucosamine—undecaprenyl-phosphate N-acetylglucosaminephosphotransferase [Bacillus subtilis], encoded by tagO (BSU35530); inhibited by a tunicamycin; located in plasma membrane (sensu Gram-positive Bacteria)
   enzyme: UDP-N-acetylglucosamine—undecaprenyl-phosphate N-acetylglucosaminephosphotransferase [Escherichia coli], encoded by rfe (b3784); cofactors: Mg2+; activated by CHAPS; inhibited by a tunicamycin; located in inner membrane (sensu Gram-negative Bacteria), cell wall (sensu Gram-negative Bacteria)
   enzyme: UDP-N-acetylglucosamine—undecaprenyl-phosphate N-acetylglucosaminephosphotransferase [Staphylococcus aureus], encoded by tarO (X5EH87); inhibited by a tunicamycin
   enzyme: undecaprenyl-phosphate N-acetylglucosaminyl 1-phosphate transferase [Bacillus subtilis], encoded by tarO (Q3V4K4); inhibited by a tunicamycin
   enzyme: UDP-N-acetylglucosamine—undecaprenyl-phosphate N-acetylglucosaminephosphotransferase, gene not recorded
   enzyme: UDP-N-acetylglucosamine-undecaprenyl-phosphate N-acetylglucosaminephosphotransferase [Escherichia coli], encoded by wecA
2. N-acetyl-α-D-glucosaminyldiphospho-ditrans,octacis-undecaprenol => N-acetyl-α-D-galactosaminyldiphospho-ditrans,octacis-undecaprenol (EC 5.1.3.26; RXN-14572)
   enzyme: N-acetyl-α-D-glucosaminyl-diphospho-ditrans,octacis-undecaprenol 4-epimerase [Escherichia coli], encoded by gnu (Q4KXC7), gnu (Z3206)
3. GDP-α-D-mannose + N-acetyl-α-D-galactosaminyldiphospho-ditrans,octacis-undecaprenol => GDP + alpha-D-Man-(1->3)-alpha-D-GalNAc-PP-Und + H+ (EC 2.4.1.-; RXN-22166)
   enzyme: GDP-Man:alpha-D-GalNAc-PP-Und alpha-(1,3)-mannosyltransferase, gene not recorded
4. GDP-α-D-mannose + alpha-D-Man-(1->3)-alpha-D-GalNAc-PP-Und => GDP + alpha-D-Man-(1->2)-alpha-D-Man-(1->3)-alpha-D-GalNAc-PP-Und + H+ (EC 2.4.1.-; RXN-22167)
   enzyme: GDP-Man:alpha-D-Man-(1,3)-alpha-D-GalNAc-PP-Und alpha-(1,2)-mannosyltransferase, gene not recorded
5. UDP-α-D-galactose + alpha-D-Man-(1->2)-alpha-D-Man-(1->3)-alpha-D-GalNAc-PP-Und => alpha-D-Gal-(1->6)-alpha-D-Man-(1->2)-alpha-D-Man-(1->3)-alpha-D-GalNAc-PP-Und + UDP + H+ (EC 2.4.1.-; RXN-22168)
   enzyme: UDP-Gal:alpha-D-Man-(1,2)-alpha-D-Man-(1,3)-alpha-D-GalNAc-PP-Und alpha-(1,6)-galactosyltransferase, gene not recorded
6. UDP-α-D-glucuronate + alpha-D-Gal-(1->6)-alpha-D-Man-(1->2)-alpha-D-Man-(1->3)-alpha-D-GalNAc-PP-Und => UDP + beta-D-GlcA-(1->4)-alpha-D-Gal-(1->6)-alpha-D-Man-(1->2)-alpha-D-Man-(1->3)-alpha-D-GalNAc-PP-Und + H+ (EC 2.4.1.-; RXN-22169)
   enzyme: UDP-GlcA:alpha-D-Gal-(1,6)-alpha-D-Man-(1,2)-alpha-D-Man-(1,3)-alpha-D-GalNAc-PP-Und beta-(1,4)-glucuronosyltransferase, gene not recorded
7. UDP-α-D-glucose + beta-D-GlcA-(1->4)-alpha-D-Gal-(1->6)-alpha-D-Man-(1->2)-alpha-D-Man-(1->3)-alpha-D-GalNAc-PP-Und => beta-D-Glc-(1->6)-[beta-D-GlcA-(1->4)]-alpha-D-Gal-(1->6)-alpha-D-Man-(1->2)-alpha-D-Man-(1->3)-alpha-D-GalNAc-PP-Und + UDP + H+ (EC 2.4.1.-; RXN-22174)
   enzyme: UDP-Glc:beta-D-GlcA-(1,4)-alpha-D-Gal-(1,6)-alpha-D-Man-(1,2)-alpha-D-Man-(1,3)-alpha-D-GalNAc-PP-Und beta-(1,6IV)-glucosyltranferase, gene not recorded
8. beta-D-Glc-(1->6)-[beta-D-GlcA-(1->4)]-alpha-D-Gal-(1->6)-alpha-D-Man-(1->2)-alpha-D-Man-(1->3)-alpha-D-GalNAc-PP-Und + H+ [out] => beta-D-Glc-(1->6)-[beta-D-GlcA-(1->4)]-alpha-D-Gal-(1->6)-alpha-D-Man-(1->2)-alpha-D-Man-(1->3)-alpha-D-GalNAc-PP-Und [out] + H+ (RXN-22177)
   enzyme: Escherichia coli O169 antigen repeat unit flippase, gene not recorded
9. 2 beta-D-Glc-(1->6)-[beta-D-GlcA-(1->4)]-alpha-D-Gal-(1->6)-alpha-D-Man-(1->2)-alpha-D-Man-(1->3)-alpha-D-GalNAc-PP-Und => Escherichia coli serotype O:169 O antigen + di-trans,octa-cis-undecaprenyl diphosphate + H+ (EC 2.4.99.-; RXN-22178)
   enzyme: Escherichia coli O169 O antigen polymerase, gene not recorded
   follows step 7

Genes (5): tagO, rfe, tarO, wecA, gnu

Identifier: PWY-8233
Pathway class: O-Antigen Biosynthesis
Expected taxonomic range: Gammaproteobacteria
Key reactions: UDP-Glc:beta-D-GlcA-(1,4)-alpha-D-Gal-(1,6)-alpha-D-Man-(1,2)-alpha-D-Man-(1,3)-alpha-D-GalNAc-PP-Und beta-(1,6IV)-glucosyltranferase
